Ortholog: Yersinia phage homing endonuclease
KEGG ortholog K27325

Functional classification
- KEGG Orthology (KO) > Not Included in Pathway or Brite > Unclassified: genetic information processing > Viral proteins
